harmol
Homo sapiens, Comparative Toxicogenomics Database, MeSH C001326

Harmol results in decreased activity of protein:
- CYP1A1 (PMID 22001777)

Harmol results in decreased stability of protein:
- CYP1A1 (PMID 22001777)

Interactions in context:
- benzyloxycarbonylleucyl-leucyl-leucine aldehyde inhibits the reaction [harmol results in decreased stability of CYP1A1 protein] (PMID 22001777)
- harmol inhibits the reaction [Tetrachlorodibenzodioxin results in increased expression of CYP1A1 mRNA] (PMID 22001777)
- harmol inhibits the reaction [Tetrachlorodibenzodioxin results in increased expression of CYP1A1 protein] (PMID 22001777)
- Mefenamic Acid inhibits the reaction [SULT1A1 protein results in increased sulfation of harmol] (PMID 11181495)
- SULT1A3 protein results in increased sulfation of harmol (PMID 11181495)
